A compound

Reactions
  (R)-Lactate + 2 this compound <=> Pyruvate + 2 Ferrocytochrome c-553 + 2 H+ (R00198, EC 1.1.2.5)
  Formate + 2 this compound <=> CO2 + 2 Ferrocytochrome c-553 + H+ (R03215, EC 1.17.2.3)

The compound described above: Ferricytochrome c-553
KEGG compound C01070

Cross-references
  PubChem: 4309
